Causal activity model. Organism: Saccharomyces cerevisiae S288C.

1. adenosylmethionine decarboxylase activity, enabled by SPE2 [automatically integrated combinatorial: GO_REF:0000123]
   hydron + S-adenosyl-L-methionine zwitterion => carbon dioxide + S-adenosylmethioninaminium [GO_REF:0000123]
   occurs in: cytosol [GO_REF:0000123]
   part of: L-methionine salvage [GO_REF:0000123]
2. spermidine synthase activity, enabled by SPE3 [automatically integrated combinatorial: GO_REF:0000123]
   1,4-butanediammonium + S-adenosylmethioninaminium => hydron + 5'-S-methyl-5'-thioadenosine + spermidine(3+) [GO_REF:0000123]
   occurs in: cytosol [GO_REF:0000123]
   part of: L-methionine salvage [GO_REF:0000123]
3. spermine synthase activity, enabled by SPE4 [automatically integrated combinatorial: GO_REF:0000123]
   S-adenosylmethioninaminium + spermidine(3+) => hydron + 5'-S-methyl-5'-thioadenosine + spermine(4+) [GO_REF:0000123]
   occurs in: cytosol [GO_REF:0000123]
   part of: L-methionine salvage [GO_REF:0000123]
4. S-methyl-5-thioadenosine phosphorylase activity, enabled by MEU1 [automatically integrated combinatorial: GO_REF:0000123]
   5'-S-methyl-5'-thioadenosine + hydrogenphosphate => adenine + S-methyl-5-thio-alpha-D-ribose 1-phosphate(2-) [GO_REF:0000123]
   occurs in: cytosol [GO_REF:0000123]
   part of: L-methionine salvage [GO_REF:0000123]
5. S-methyl-5-thioribose-1-phosphate isomerase activity, enabled by MRI1 [automatically integrated combinatorial: GO_REF:0000123]
   S-methyl-5-thio-alpha-D-ribose 1-phosphate(2-) => S-methyl-5-thio-D-ribulose 1-phosphate(2-) [GO_REF:0000123]
   occurs in: cytosol [GO_REF:0000123]
   part of: L-methionine salvage [GO_REF:0000123]
6. methylthioribulose 1-phosphate dehydratase activity, enabled by MDE1 [automatically integrated combinatorial: GO_REF:0000123]
   S-methyl-5-thio-D-ribulose 1-phosphate(2-) => water + 5-(methylsulfanyl)-2,3-dioxopentyl phosphate(2-) [GO_REF:0000123]
   occurs in: cytosol [GO_REF:0000123]
   part of: L-methionine salvage [GO_REF:0000123]
7. acireductone synthase activity, enabled by UTR4 [automatically integrated combinatorial: GO_REF:0000123]
   water + 5-(methylsulfanyl)-2,3-dioxopentyl phosphate(2-) => hydron + hydrogenphosphate + 1-hydroxy-5-(methylthio)-3-oxopent-1-en-2-olate [GO_REF:0000123]
   occurs in: cytosol [GO_REF:0000123]
   part of: L-methionine salvage [GO_REF:0000123]
8. acireductone dioxygenase [iron(II)-requiring] activity, enabled by ADI1 [automatically integrated combinatorial: GO_REF:0000123]
   dioxygen + 1-hydroxy-5-(methylthio)-3-oxopent-1-en-2-olate => hydron + formate + 4-methylthio-2-oxobutanoate [GO_REF:0000123]
   occurs in: cytosol [GO_REF:0000123]
   part of: L-methionine salvage [GO_REF:0000123]
9. L-isoleucine:2-oxoglutarate transaminase activity, enabled by BAT2 [automatically integrated combinatorial: GO_REF:0000123]
   4-methylthio-2-oxobutanoate + proteinogenic amino acid => L-methionine zwitterion + 2-oxo monocarboxylic acid [GO_REF:0000123]
   occurs in: cytosol [GO_REF:0000123]
   part of: L-methionine salvage [GO_REF:0000123]
10. L-isoleucine:2-oxoglutarate transaminase activity, enabled by BAT1 [automatically integrated combinatorial: GO_REF:0000123]
   4-methylthio-2-oxobutanoate + proteinogenic amino acid => L-methionine zwitterion + 2-oxo monocarboxylic acid [GO_REF:0000123]
   occurs in: cytosol [GO_REF:0000123]
   part of: L-methionine salvage [GO_REF:0000123]
11. L-isoleucine:2-oxoglutarate transaminase activity, enabled by ARO9 [automatically integrated combinatorial: GO_REF:0000123]
   4-methylthio-2-oxobutanoate + proteinogenic amino acid => L-methionine zwitterion + 2-oxo monocarboxylic acid [GO_REF:0000123]
   occurs in: cytosol [GO_REF:0000123]
   part of: L-methionine salvage [GO_REF:0000123]
12. L-isoleucine:2-oxoglutarate transaminase activity, enabled by ARO8 [automatically integrated combinatorial: GO_REF:0000123]
   4-methylthio-2-oxobutanoate + proteinogenic amino acid => 2-oxo monocarboxylic acid + L-methionine zwitterion [GO_REF:0000123]
   occurs in: cytosol [GO_REF:0000123]
   part of: L-methionine salvage [GO_REF:0000123]
13. methionine adenosyltransferase activity, enabled by SAM2 [automatically integrated combinatorial: GO_REF:0000123]
   L-methionine zwitterion + ATP(4-) + water => S-adenosyl-L-methionine zwitterion + diphosphoric acid + hydrogenphosphate [GO_REF:0000123]
   occurs in: cytosol [GO_REF:0000123]
   part of: L-methionine salvage [GO_REF:0000123]
14. methionine adenosyltransferase activity, enabled by SAM1 [automatically integrated combinatorial: GO_REF:0000123]
   water + ATP(4-) + L-methionine zwitterion => diphosphoric acid + hydrogenphosphate + S-adenosyl-L-methionine zwitterion [GO_REF:0000123]
   occurs in: cytosol [GO_REF:0000123]
   part of: L-methionine salvage [GO_REF:0000123]

Gene products: ADI1, ARO8, ARO9, BAT1, BAT2, MDE1, MEU1, MRI1, SAM1, SAM2, SPE2, SPE3, SPE4, UTR4

Model: superpathway of methionine salvage pathway